LAS1L (LAS1-like (S. cerevisiae))
Signalling relations curated in SPIKE. Organism: Homo sapiens.

Interacts with: TSC22D1 (Y2H) [PMID 17145710]; PNKP (Y2H) [PMID 17145710, 17353931]